2-Hydroxycarbamazepine (cpd16405) in ModelSEED biochemistry

formula C15H12N2O2, charge 0, mass 252.0; SMILES NC(=O)N1c2ccccc2C=Cc2cc(O)ccc21; InChIKey VPZIYMMSJFWLSP-UHFFFAOYSA-N

KEGG C16601

Formed in:
- Carbamazepine => 2-Hydroxycarbamazepine (rxn11845)
- 2-Hydroxyiminostilbene => 2-Hydroxycarbamazepine (rxn11846, EC 1.14.14.1)
Consumed in:
- 2-Hydroxycarbamazepine => 2,3-Dihydroxycarbamazepine (rxn11848)